(GlcN)1 (Man)1
KEGG glycan G09808

[Properties]
  Mass: 341.3
  Composition: (GlcN)1 (Man)1

[Cross-references]
  CCSD
  :
  2223
